Pathway figure: Intermittent exposure of RF-EMFs promotes purine metabolism in TM3 cell
Paper: Differential metabolic responses of mouse Leydig and spermatogonia cells to radiofrequency electromagnetic field exposure. Xia Miao, et al. Front Public Health. 2025;13(NA). PMC12493145, F7
Automatic matches of the figure's words to Homo sapiens gene names (unchecked): MTG1, IMPA1, BRAP, NT5C2, WDTC1, ATP8A2, APRT, MFAP1

Caption: Intermittent exposure of RF-EMFs promotes purine metabolism in TM3 cell. The metabolic pathway for the purine metabolism. The green-highlighted metabolites are downregulated by RF-EMF exposure along this pathway, while the red-highlighted ones are upregulated
